Organism: Homo sapiens
Source: DisGeNet, disease

Members (4):
1. IL1A, IL1B, MT-ATP8, RRM2B

Category: Kearns-Sayre syndrome